RHEA:27642: purine-nucleoside phosphorylase

Enzyme classification: EC 2.4.2.1, purine-nucleoside phosphorylase
Equation: adenosine + phosphate = alpha-D-ribose 1-phosphate + adenine
Left side:
- adenosine: CHEBI:16335; formula C10H13N5O4, charge 0; SMILES Nc1ncnc2c1ncn2[C@@H]1O[C@H](CO)[C@@H](O)[C@H]1O
- phosphate [hydrogenphosphate]: CHEBI:43474; formula HO4P, charge -2; SMILES O=P([O-])([O-])O
Right side:
- alpha-D-ribose 1-phosphate [α-D-ribose 1-phosphate(2−)]: CHEBI:57720; formula C5H9O8P, charge -2; SMILES O=P([O-])([O-])O[C@H]1O[C@H](CO)[C@@H](O)[C@H]1O
- adenine: CHEBI:16708; formula C5H5N5, charge 0; SMILES Nc1ncnc2[nH]cnc12
Reaction SMILES (left to right): NC1=C2N=CN([C@@H]3O[C@H](CO)[C@@H](O)[C@H]3O)C2=NC=N1.O=P([O-])([O-])O>>O=P([O-])([O-])O[C@H]1O[C@H](CO)[C@@H](O)[C@H]1O.NC1=C2N=CNC2=NC=N1
Status: approved, chemically balanced.
Gene Ontology function: GO:0004731 purine-nucleoside phosphorylase activity
Cross-references: EcoCyc ADENPHOSPHOR-RXN; MetaCyc ADENPHOSPHOR-RXN; KEGG R01561
Specific form of: a purine D-ribonucleoside + phosphate = a purine nucleobase + alpha-D-ribose 1-phosphate (RHEA:19805)

Enzymes curated in Swiss-Prot (194 proteins, 189 organisms):
- Escherichia coli (strain K12): deoD, Purine nucleoside phosphorylase DeoD-type (P0ABP8; experimental; PMID:21672603, PMID:235429, PMID:30337572); ppnP, Pyrimidine/purine nucleoside phosphorylase (P0C037; experimental; PMID:27941785); pgeF, Peptidoglycan editing factor PgeF (P33644; experimental; PMID:31978345)
- Geobacillus stearothermophilus (strain DSM 13240 / CIP 106956 / 10): pgeF, Peptidoglycan editing factor PgeF (P84138; experimental; PMID:31978345)
- Halorubrum lacusprofundi (strain ATCC 49239 / DSM 5036 / JCM 8891 / ACAM 34): Hlac_2318, Guanosine phosphorylase (B9LS20; experimental; PMID:36434094)
- Homo sapiens (Human): LACC1, Purine nucleoside phosphorylase LACC1 (Q8IV20; physiological direction left-to-right; experimental; PMID:31978345)
- Salmonella typhimurium (strain LT2 / SGSC1412 / ATCC 700720): deoD, Purine nucleoside phosphorylase DeoD-type (Q8ZJV7; experimental; PMID:235429); ppnP, Pyrimidine/purine nucleoside phosphorylase (Q8ZRE7; by sequence model)
- Acidovorax ebreus (strain TPSY) (Diaphorobacter sp. (strain TPSY)): ppnP, Pyrimidine/purine nucleoside phosphorylase (B9MBJ1; by sequence model)
- Acidovorax sp. (strain JS42): ppnP, Pyrimidine/purine nucleoside phosphorylase (A1W9F8; by sequence model)
- Acinetobacter baumannii (strain AB307-0294): ppnP, Pyrimidine/purine nucleoside phosphorylase (B7H1G4; by sequence model)
- Acinetobacter baumannii (strain ACICU): ppnP, Pyrimidine/purine nucleoside phosphorylase (B2I2L6; by sequence model)
- Acinetobacter baumannii (strain ATCC 17978 / DSM 105126 / CIP 53.77 / LMG 1025 / NCDC KC755 / 5377): ppnP, Pyrimidine/purine nucleoside phosphorylase (A3M1J3; by sequence model)
- Acinetobacter baumannii (strain AYE): ppnP, Pyrimidine/purine nucleoside phosphorylase (B0VE72; by sequence model)
- Acinetobacter baumannii (strain SDF): ppnP, Pyrimidine/purine nucleoside phosphorylase (B0VLV6; by sequence model)
- Acinetobacter baylyi (strain ATCC 33305 / BD413 / ADP1): ppnP, Pyrimidine/purine nucleoside phosphorylase (Q6FF51; by sequence model)
- Aeromonas hydrophila subsp. hydrophila (strain ATCC 7966 / DSM 30187 / BCRC 13018 / CCUG 14551 / JCM 1027 / KCTC 2358 / NCIMB 9240 / NCTC 8049): ppnP, Pyrimidine/purine nucleoside phosphorylase (A0KK62; by sequence model)
- Aeromonas salmonicida (strain A449): ppnP, Pyrimidine/purine nucleoside phosphorylase (A4SMV5; by sequence model)
- Albidiferax ferrireducens (strain ATCC BAA-621 / DSM 15236 / T118) (Rhodoferax ferrireducens): ppnP, Pyrimidine/purine nucleoside phosphorylase (Q21UZ9; by sequence model)
- Alcanivorax borkumensis (strain ATCC 700651 / DSM 11573 / NCIMB 13689 / SK2): ppnP, Pyrimidine/purine nucleoside phosphorylase (Q0VL74; by sequence model)
- Aliivibrio fischeri (strain ATCC 700601 / ES114) (Vibrio fischeri): ppnP, Pyrimidine/purine nucleoside phosphorylase (Q5E022; by sequence model)
- Aliivibrio fischeri (strain MJ11) (Vibrio fischeri): ppnP, Pyrimidine/purine nucleoside phosphorylase (B5ETU8; by sequence model)
- Aliivibrio salmonicida (strain LFI1238) (Vibrio salmonicida (strain LFI1238)): ppnP, Pyrimidine/purine nucleoside phosphorylase (B6ERS6; by sequence model)
- Anaeromyxobacter sp. (strain Fw109-5): ppnP, Pyrimidine/purine nucleoside phosphorylase (A7HG34; by sequence model)
- Aromatoleum aromaticum (strain DSM 19018 / LMG 30748 / EbN1) (Azoarcus sp. (strain EbN1)): ppnP, Pyrimidine/purine nucleoside phosphorylase (Q5P0Z5; by sequence model)
- Azoarcus olearius: ppnP, Pyrimidine/purine nucleoside phosphorylase (A1K7J6; by sequence model)
- Azotobacter vinelandii (strain DJ / ATCC BAA-1303): ppnP, Pyrimidine/purine nucleoside phosphorylase (C1DM65; by sequence model)
- Burkholderia ambifaria (strain ATCC BAA-244 / DSM 16087 / CCUG 44356 / LMG 19182 / AMMD) (Burkholderia cepacia (strain AMMD)): ppnP, Pyrimidine/purine nucleoside phosphorylase (Q0B8K0; by sequence model)
- Burkholderia ambifaria (strain MC40-6): ppnP, Pyrimidine/purine nucleoside phosphorylase (B1YX25; by sequence model)
- Burkholderia cenocepacia (strain ATCC BAA-245 / DSM 16553 / LMG 16656 / NCTC 13227 / J2315 / CF5610) (Burkholderia cepacia (strain J2315)): ppnP, Pyrimidine/purine nucleoside phosphorylase (B4ELA5; by sequence model)
- Burkholderia cenocepacia (strain HI2424): ppnP, Pyrimidine/purine nucleoside phosphorylase (A0B0V3; by sequence model)
- Burkholderia lata (strain ATCC 17760 / DSM 23089 / LMG 22485 / NCIMB 9086 / R18194 / 383): ppnP, Pyrimidine/purine nucleoside phosphorylase (Q397E7; by sequence model)
- Burkholderia multivorans (strain ATCC 17616 / 249): ppnP, Pyrimidine/purine nucleoside phosphorylase (A9AR64; by sequence model)
- Burkholderia orbicola (strain AU 1054): ppnP, Pyrimidine/purine nucleoside phosphorylase (Q1BNU0; by sequence model)
- Burkholderia orbicola (strain MC0-3): ppnP, Pyrimidine/purine nucleoside phosphorylase (B1K3J6; by sequence model)
- Burkholderia vietnamiensis (strain G4 / LMG 22486) (Burkholderia cepacia (strain R1808)): ppnP, Pyrimidine/purine nucleoside phosphorylase (A4JP25; by sequence model)
- Cellvibrio japonicus (strain Ueda107) (Pseudomonas fluorescens subsp. cellulosa): ppnP, Pyrimidine/purine nucleoside phosphorylase (B3PHG9; by sequence model)
- Chlorobium chlorochromatii (strain CaD3): ppnP, Pyrimidine/purine nucleoside phosphorylase (Q3ATW8; by sequence model)
- Citrifermentans bemidjiense (strain ATCC BAA-1014 / DSM 16622 / JCM 12645 / Bem) (Geobacter bemidjiensis): ppnP, Pyrimidine/purine nucleoside phosphorylase (B5E8R2; by sequence model)
- Citrobacter koseri (strain ATCC BAA-895 / CDC 4225-83 / SGSC4696): ppnP, Pyrimidine/purine nucleoside phosphorylase (A8AK73; by sequence model)
- Clostridioides difficile (strain 630) (Peptoclostridium difficile): ppnP, Pyrimidine/purine nucleoside phosphorylase (Q186L5; by sequence model)
- Clostridium beijerinckii (strain ATCC 51743 / NCIMB 8052) (Clostridium acetobutylicum): ppnP, Pyrimidine/purine nucleoside phosphorylase (A6LUD4; by sequence model)
- Colwellia psychrerythraea (strain 34H / ATCC BAA-681) (Vibrio psychroerythus): ppnP, Pyrimidine/purine nucleoside phosphorylase (Q47UP5; by sequence model)
- Cronobacter sakazakii (strain ATCC BAA-894) (Enterobacter sakazakii): ppnP, Pyrimidine/purine nucleoside phosphorylase (A7MLW9; by sequence model)
- Cupriavidus metallidurans (strain ATCC 43123 / DSM 2839 / NBRC 102507 / CH34) (Ralstonia metallidurans): ppnP, Pyrimidine/purine nucleoside phosphorylase (Q1LJA2; by sequence model)
- Cupriavidus necator (strain ATCC 17699 / DSM 428 / KCTC 22496 / NCIMB 10442 / H16 / Stanier 337) (Ralstonia eutropha): ppnP, Pyrimidine/purine nucleoside phosphorylase (Q0K784; by sequence model)
- Cupriavidus pinatubonensis (strain JMP 134 / LMG 1197) (Cupriavidus necator (strain JMP 134)): ppnP, Pyrimidine/purine nucleoside phosphorylase (Q46XL0; by sequence model)
- Cupriavidus taiwanensis (strain DSM 17343 / BCRC 17206 / CCUG 44338 / CIP 107171 / LMG 19424 / R1) (Ralstonia taiwanensis (strain LMG 19424)): ppnP, Pyrimidine/purine nucleoside phosphorylase (B3R6D5; by sequence model)
- Dechloromonas aromatica (strain RCB): ppnP, Pyrimidine/purine nucleoside phosphorylase (Q47BM2; by sequence model)
- Delftia acidovorans (strain DSM 14801 / SPH-1): ppnP, Pyrimidine/purine nucleoside phosphorylase (A9BM59; by sequence model)
- Ectopseudomonas mendocina (strain ymp) (Pseudomonas mendocina): ppnP, Pyrimidine/purine nucleoside phosphorylase (A4XVA3; by sequence model)
- Edwardsiella ictaluri (strain 93-146): ppnP, Pyrimidine/purine nucleoside phosphorylase (C5BHN8; by sequence model)
- Enterobacter sp. (strain 638): ppnP, Pyrimidine/purine nucleoside phosphorylase (A4W766; by sequence model)
- Erwinia tasmaniensis (strain DSM 17950 / CFBP 7177 / CIP 109463 / NCPPB 4357 / Et1/99): ppnP, Pyrimidine/purine nucleoside phosphorylase (B2VIS3; by sequence model)
- Escherichia coli (strain 55989 / EAEC): ppnP, Pyrimidine/purine nucleoside phosphorylase (B7L546; by sequence model)
- Escherichia coli (strain ATCC 8739 / DSM 1576 / NBRC 3972 / NCIMB 8545 / WDCM 00012 / Crooks): ppnP, Pyrimidine/purine nucleoside phosphorylase (B1J057; by sequence model)
- Escherichia coli (strain K12 / DH10B): ppnP, Pyrimidine/purine nucleoside phosphorylase (B1XEY0; by sequence model)
- Escherichia coli (strain K12 / MC4100 / BW2952): ppnP, Pyrimidine/purine nucleoside phosphorylase (C4ZTF0; by sequence model)
- Escherichia coli (strain SE11): ppnP, Pyrimidine/purine nucleoside phosphorylase (B6HZJ1; by sequence model)
- Escherichia coli (strain SMS-3-5 / SECEC): ppnP, Pyrimidine/purine nucleoside phosphorylase (B1LIS5; by sequence model)
- Escherichia coli (strain UTI89 / UPEC): ppnP, Pyrimidine/purine nucleoside phosphorylase (Q1RFF2; by sequence model)
- Escherichia coli O127:H6 (strain E2348/69 / EPEC): ppnP, Pyrimidine/purine nucleoside phosphorylase (B7UJL5; by sequence model)
- Escherichia coli O139:H28 (strain E24377A / ETEC): ppnP, Pyrimidine/purine nucleoside phosphorylase (A7ZIE0; by sequence model)
- Escherichia coli O157:H7: ppnP, Pyrimidine/purine nucleoside phosphorylase (P0C039; by sequence model)
- Escherichia coli O157:H7 (strain EC4115 / EHEC): ppnP, Pyrimidine/purine nucleoside phosphorylase (B5Z2U3; by sequence model)
- Escherichia coli O17:K52:H18 (strain UMN026 / ExPEC): ppnP, Pyrimidine/purine nucleoside phosphorylase (B7N8U3; by sequence model)
- Escherichia coli O1:K1 / APEC: ppnP, Pyrimidine/purine nucleoside phosphorylase (A1A863; by sequence model)
- Escherichia coli O45:K1 (strain S88 / ExPEC): ppnP, Pyrimidine/purine nucleoside phosphorylase (B7MD50; by sequence model)
- Escherichia coli O6:H1 (strain CFT073 / ATCC 700928 / UPEC): ppnP, Pyrimidine/purine nucleoside phosphorylase (P0C038; by sequence model)
- Escherichia coli O6:K15:H31 (strain 536 / UPEC): ppnP, Pyrimidine/purine nucleoside phosphorylase (Q0TKP9; by sequence model)
- Escherichia coli O7:K1 (strain IAI39 / ExPEC): ppnP, Pyrimidine/purine nucleoside phosphorylase (B7NJB1; by sequence model)
- Escherichia coli O8 (strain IAI1): ppnP, Pyrimidine/purine nucleoside phosphorylase (B7M3N0; by sequence model)
- Escherichia coli O81 (strain ED1a): ppnP, Pyrimidine/purine nucleoside phosphorylase (B7MPF2; by sequence model)
- Escherichia fergusonii (strain ATCC 35469 / DSM 13698 / CCUG 18766 / IAM 14443 / JCM 21226 / LMG 7866 / NBRC 102419 / NCTC 12128 / CDC 0568-73): ppnP, Pyrimidine/purine nucleoside phosphorylase (B7LMJ4; by sequence model)
- Geobacter metallireducens (strain ATCC 53774 / DSM 7210 / GS-15): ppnP, Pyrimidine/purine nucleoside phosphorylase (Q39UR5; by sequence model)
- Geobacter sp. (strain M21): ppnP, Pyrimidine/purine nucleoside phosphorylase (C6E375; by sequence model)
- Geobacter sulfurreducens (strain ATCC 51573 / DSM 12127 / PCA): ppnP, Pyrimidine/purine nucleoside phosphorylase (Q74DI8; by sequence model)
- Geotalea daltonii (strain DSM 22248 / JCM 15807 / FRC-32) (Geobacter daltonii): ppnP, Pyrimidine/purine nucleoside phosphorylase (B9M2Y9; by sequence model)
- Geotalea uraniireducens (strain Rf4) (Geobacter uraniireducens): ppnP, Pyrimidine/purine nucleoside phosphorylase (A5G3P2; by sequence model)
- Hahella chejuensis (strain KCTC 2396): ppnP, Pyrimidine/purine nucleoside phosphorylase (Q2SC73; by sequence model)
- Herminiimonas arsenicoxydans: ppnP, Pyrimidine/purine nucleoside phosphorylase (A4G3H0; by sequence model)
- Hydrogenovibrio crunogenus (strain DSM 25203 / XCL-2) (Thiomicrospira crunogena): ppnP, Pyrimidine/purine nucleoside phosphorylase (Q31FE7; by sequence model)
- Janthinobacterium sp. (strain Marseille) (Minibacterium massiliensis): ppnP, Pyrimidine/purine nucleoside phosphorylase (A6SW89; by sequence model)
- Klebsiella pneumoniae subsp. pneumoniae (strain ATCC 700721 / MGH 78578): ppnP, Pyrimidine/purine nucleoside phosphorylase (A6T5B6; by sequence model)
- Klebsiella variicola (strain 342) (Klebsiella pneumoniae): ppnP, Pyrimidine/purine nucleoside phosphorylase (B5Y110; by sequence model)
- Laribacter hongkongensis (strain HLHK9): ppnP, Pyrimidine/purine nucleoside phosphorylase (C1D7Z6; by sequence model)
- Leptospira borgpetersenii serovar Hardjo-bovis (strain JB197): ppnP, Pyrimidine/purine nucleoside phosphorylase (Q04PM6; by sequence model)
- Leptospira borgpetersenii serovar Hardjo-bovis (strain L550): ppnP, Pyrimidine/purine nucleoside phosphorylase (Q055P9; by sequence model)
- Leptospira interrogans serogroup Icterohaemorrhagiae serovar Lai (strain 56601): ppnP, Pyrimidine/purine nucleoside phosphorylase (Q8F7H3; by sequence model)
- Leptospira interrogans serogroup Icterohaemorrhagiae serovar copenhageni (strain Fiocruz L1-130): ppnP, Pyrimidine/purine nucleoside phosphorylase (Q72NZ6; by sequence model)
- Leptothrix cholodnii (strain ATCC 51168 / LMG 8142 / SP-6) (Leptothrix discophora (strain SP-6)): ppnP, Pyrimidine/purine nucleoside phosphorylase (B1Y2G9; by sequence model)
- Magnetococcus marinus (strain ATCC BAA-1437 / JCM 17883 / MC-1): ppnP, Pyrimidine/purine nucleoside phosphorylase (A0LAN9; by sequence model)
- Marinobacter nauticus (strain ATCC 700491 / DSM 11845 / VT8) (Marinobacter aquaeolei): ppnP, Pyrimidine/purine nucleoside phosphorylase (A1U4L8; by sequence model)
- Methylobacillus flagellatus (strain ATCC 51484 / DSM 6875 / VKM B-1610 / KT): ppnP, Pyrimidine/purine nucleoside phosphorylase (Q1H0L2; by sequence model)
- Methylococcus capsulatus (strain ATCC 33009 / NCIMB 11132 / Bath): ppnP, Pyrimidine/purine nucleoside phosphorylase (Q609M6; by sequence model)
- Mus musculus (Mouse): Lacc1, Purine nucleoside phosphorylase LACC1 (Q8BZT9; physiological direction left-to-right; by similarity)
- Nocardia farcinica (strain IFM 10152): ppnP, Pyrimidine/purine nucleoside phosphorylase (Q5YZH4; by sequence model)
- Paraburkholderia phytofirmans (strain DSM 17436 / LMG 22146 / PsJN) (Burkholderia phytofirmans): ppnP, Pyrimidine/purine nucleoside phosphorylase (B2T9B1; by sequence model)
- Paraburkholderia xenovorans (strain LB400): ppnP, Pyrimidine/purine nucleoside phosphorylase (Q13FB9; by sequence model)
- Paracidovorax citrulli (strain AAC00-1) (Acidovorax citrulli): ppnP, Pyrimidine/purine nucleoside phosphorylase (A1TNA3; by sequence model)
- Pectobacterium atrosepticum (strain SCRI 1043 / ATCC BAA-672) (Erwinia carotovora subsp. atroseptica): ppnP, Pyrimidine/purine nucleoside phosphorylase (Q6D871; by sequence model)
- Pectobacterium carotovorum subsp. carotovorum (strain PC1): ppnP, Pyrimidine/purine nucleoside phosphorylase (C6DB05; by sequence model)
- Pelobacter propionicus (strain DSM 2379 / NBRC 103807 / OttBd1): ppnP, Pyrimidine/purine nucleoside phosphorylase (A1AUE4; by sequence model)
- Photobacterium profundum (strain SS9): ppnP, Pyrimidine/purine nucleoside phosphorylase (Q6LLX8; by sequence model)
- Polaromonas naphthalenivorans (strain CJ2): ppnP, Pyrimidine/purine nucleoside phosphorylase (A1VL72; by sequence model)
- Polaromonas sp. (strain JS666 / ATCC BAA-500): ppnP, Pyrimidine/purine nucleoside phosphorylase (Q12D54; by sequence model)
- Pseudoalteromonas atlantica (strain T6c / ATCC BAA-1087): ppnP, Pyrimidine/purine nucleoside phosphorylase (Q15VL9; by sequence model)
- Pseudoalteromonas translucida (strain TAC 125): ppnP, Pyrimidine/purine nucleoside phosphorylase (Q3IDP9; by sequence model)
- Pseudomonas aeruginosa (strain ATCC 15692 / DSM 22644 / CIP 104116 / JCM 14847 / LMG 12228 / 1C / PRS 101 / PAO1): ppnP, Pyrimidine/purine nucleoside phosphorylase (Q9I3E3; by sequence model)
- Pseudomonas aeruginosa (strain LESB58): ppnP, Pyrimidine/purine nucleoside phosphorylase (B7UVE8; by sequence model)
- Pseudomonas aeruginosa (strain UCBPP-PA14): ppnP, Pyrimidine/purine nucleoside phosphorylase (Q02K58; by sequence model)
- Pseudomonas entomophila (strain DSM 28517 / CCUG 61470 / CECT 7985 / L48): ppnP, Pyrimidine/purine nucleoside phosphorylase (Q1ICG2; by sequence model)
- Pseudomonas fluorescens (strain ATCC BAA-477 / NRRL B-23932 / Pf-5): ppnP, Pyrimidine/purine nucleoside phosphorylase (Q4K8Z0; by sequence model)
- Pseudomonas fluorescens (strain Pf0-1): ppnP, Pyrimidine/purine nucleoside phosphorylase (Q3K965; by sequence model)
- Pseudomonas fluorescens (strain SBW25): ppnP, Pyrimidine/purine nucleoside phosphorylase (C3K0G3; by sequence model)
- Pseudomonas paraeruginosa (strain DSM 24068 / PA7) (Pseudomonas aeruginosa (strain PA7)): ppnP, Pyrimidine/purine nucleoside phosphorylase (A6V7S3; by sequence model)
- Pseudomonas putida (strain ATCC 47054 / DSM 6125 / CFBP 8728 / NCIMB 11950 / KT2440): ppnP, Pyrimidine/purine nucleoside phosphorylase (Q88F51; by sequence model)
- Pseudomonas putida (strain ATCC 700007 / DSM 6899 / JCM 31910 / BCRC 17059 / LMG 24140 / F1): ppnP, Pyrimidine/purine nucleoside phosphorylase (A5W0W6; by sequence model)
- Pseudomonas putida (strain GB-1): ppnP, Pyrimidine/purine nucleoside phosphorylase (B0KPU9; by sequence model)
- Pseudomonas putida (strain W619): ppnP, Pyrimidine/purine nucleoside phosphorylase (B1JBX3; by sequence model)
- Pseudomonas savastanoi pv. phaseolicola (strain 1448A / Race 6) (Pseudomonas syringae pv. phaseolicola (strain 1448A / Race 6)): ppnP, Pyrimidine/purine nucleoside phosphorylase (Q48KQ0; by sequence model)
- Pseudomonas syringae pv. syringae (strain B728a): ppnP, Pyrimidine/purine nucleoside phosphorylase (Q4ZVE4; by sequence model)
- Pseudomonas syringae pv. tomato (strain ATCC BAA-871 / DC3000): ppnP, Pyrimidine/purine nucleoside phosphorylase (Q884R6; by sequence model)
- Psychrobacter arcticus (strain DSM 17307 / VKM B-2377 / 273-4): ppnP2, Pyrimidine/purine nucleoside phosphorylase 2 (Q4FTI5; by sequence model); ppnP1, Pyrimidine/purine nucleoside phosphorylase 1 (Q4FVM5; by sequence model)
- Psychrobacter cryohalolentis (strain ATCC BAA-1226 / DSM 17306 / VKM B-2378 / K5): ppnP2, Pyrimidine/purine nucleoside phosphorylase 2 (Q1QCI5; by sequence model); ppnP1, Pyrimidine/purine nucleoside phosphorylase 1 (Q1QEQ5; by sequence model)
- Psychromonas ingrahamii (strain DSM 17664 / CCUG 51855 / 37): ppnP, Pyrimidine/purine nucleoside phosphorylase (A1SZG8; by sequence model)
- Ralstonia nicotianae (strain ATCC BAA-1114 / GMI1000) (Ralstonia solanacearum): ppnP, Pyrimidine/purine nucleoside phosphorylase (Q8XWC2; by sequence model)
- Ralstonia pickettii (strain 12J): ppnP, Pyrimidine/purine nucleoside phosphorylase (B2UBA2; by sequence model)
- Rhodopirellula baltica (strain DSM 10527 / NCIMB 13988 / SH1): ppnP, Pyrimidine/purine nucleoside phosphorylase (Q7USA1; by sequence model)
- Saccharophagus degradans (strain 2-40 / ATCC 43961 / DSM 17024): ppnP, Pyrimidine/purine nucleoside phosphorylase (Q21KC3; by sequence model)
- Salmonella agona (strain SL483): ppnP, Pyrimidine/purine nucleoside phosphorylase (B5EWS3; by sequence model)
- Salmonella arizonae (strain ATCC BAA-731 / CDC346-86 / RSK2980): ppnP, Pyrimidine/purine nucleoside phosphorylase (A9MMR9; by sequence model)
- Salmonella choleraesuis (strain SC-B67): ppnP, Pyrimidine/purine nucleoside phosphorylase (Q57SH3; by sequence model)
- Salmonella dublin (strain CT_02021853): ppnP, Pyrimidine/purine nucleoside phosphorylase (B5FKP6; by sequence model)
- Salmonella enteritidis PT4 (strain P125109): ppnP, Pyrimidine/purine nucleoside phosphorylase (B5QTE0; by sequence model)
- Salmonella gallinarum (strain 287/91 / NCTC 13346): ppnP, Pyrimidine/purine nucleoside phosphorylase (B5R5Y2; by sequence model)
- Salmonella heidelberg (strain SL476): ppnP, Pyrimidine/purine nucleoside phosphorylase (B4T8N0; by sequence model)
- Salmonella newport (strain SL254): ppnP, Pyrimidine/purine nucleoside phosphorylase (B4SW31; by sequence model)
- Salmonella paratyphi A (strain AKU_12601): ppnP, Pyrimidine/purine nucleoside phosphorylase (B5BDE2; by sequence model)
- Salmonella paratyphi A (strain ATCC 9150 / SARB42): ppnP, Pyrimidine/purine nucleoside phosphorylase (Q5PFU0; by sequence model)
- Salmonella paratyphi B (strain ATCC BAA-1250 / SPB7): ppnP, Pyrimidine/purine nucleoside phosphorylase (A9MX47; by sequence model)
- Salmonella paratyphi C (strain RKS4594): ppnP, Pyrimidine/purine nucleoside phosphorylase (C0Q7R4; by sequence model)
- Salmonella schwarzengrund (strain CVM19633): ppnP, Pyrimidine/purine nucleoside phosphorylase (B4TZG4; by sequence model)
- Salmonella typhi: ppnP, Pyrimidine/purine nucleoside phosphorylase (Q8Z8Y9; by sequence model)
- Serratia proteamaculans (strain 568): ppnP, Pyrimidine/purine nucleoside phosphorylase (A8GAJ0; by sequence model)
- Shewanella amazonensis (strain ATCC BAA-1098 / SB2B): ppnP, Pyrimidine/purine nucleoside phosphorylase (A1SB70; by sequence model)
- Shewanella baltica (strain OS155 / ATCC BAA-1091): ppnP, Pyrimidine/purine nucleoside phosphorylase (A3CZ93; by sequence model)
- Shewanella baltica (strain OS185): ppnP, Pyrimidine/purine nucleoside phosphorylase (A6WHZ7; by sequence model)
- Shewanella baltica (strain OS195): ppnP, Pyrimidine/purine nucleoside phosphorylase (A9KX59; by sequence model)
- Shewanella baltica (strain OS223): ppnP, Pyrimidine/purine nucleoside phosphorylase (B8E465; by sequence model)
- Shewanella denitrificans (strain OS217 / ATCC BAA-1090 / DSM 15013): ppnP, Pyrimidine/purine nucleoside phosphorylase (Q12P69; by sequence model)
- Shewanella frigidimarina (strain NCIMB 400): ppnP, Pyrimidine/purine nucleoside phosphorylase (Q088X9; by sequence model)
- Shewanella halifaxensis (strain HAW-EB4): ppnP, Pyrimidine/purine nucleoside phosphorylase (B0TV29; by sequence model)
- Shewanella oneidensis (strain ATCC 700550 / JCM 31522 / CIP 106686 / LMG 19005 / NCIMB 14063 / MR-1): ppnP, Pyrimidine/purine nucleoside phosphorylase (Q8E927; by sequence model)
- Shewanella pealeana (strain ATCC 700345 / ANG-SQ1): ppnP, Pyrimidine/purine nucleoside phosphorylase (A8H8U2; by sequence model)
- Shewanella putrefaciens (strain CN-32 / ATCC BAA-453): ppnP, Pyrimidine/purine nucleoside phosphorylase (A4Y2C8; by sequence model)
- Shewanella sp. (strain ANA-3): ppnP, Pyrimidine/purine nucleoside phosphorylase (A0KRT7; by sequence model)
- Shewanella sp. (strain MR-4): ppnP, Pyrimidine/purine nucleoside phosphorylase (Q0HNM4; by sequence model)
- Shewanella sp. (strain MR-7): ppnP, Pyrimidine/purine nucleoside phosphorylase (Q0HQ66; by sequence model)
- Shewanella sp. (strain W3-18-1): ppnP, Pyrimidine/purine nucleoside phosphorylase (A1REI6; by sequence model)
- Shigella boydii serotype 18 (strain CDC 3083-94 / BS512): ppnP, Pyrimidine/purine nucleoside phosphorylase (B2U3Z3; by sequence model)
- Shigella boydii serotype 4 (strain Sb227): ppnP, Pyrimidine/purine nucleoside phosphorylase (Q325K7; by sequence model)
- Shigella dysenteriae serotype 1 (strain Sd197): ppnP, Pyrimidine/purine nucleoside phosphorylase (Q32JE0; by sequence model)
- Shigella flexneri: ppnP, Pyrimidine/purine nucleoside phosphorylase (P0C040; by sequence model)
- Shigella flexneri serotype 5b (strain 8401): ppnP, Pyrimidine/purine nucleoside phosphorylase (Q0T7J7; by sequence model)
- Shigella sonnei (strain Ss046): ppnP, Pyrimidine/purine nucleoside phosphorylase (Q3Z519; by sequence model)
- Sorangium cellulosum (strain So ce56) (Polyangium cellulosum (strain So ce56)): ppnP, Pyrimidine/purine nucleoside phosphorylase (A9FFI1; by sequence model)
- Sulfurimonas denitrificans (strain ATCC 33889 / DSM 1251) (Thiomicrospira denitrificans (strain ATCC 33889 / DSM 1251)): ppnP, Pyrimidine/purine nucleoside phosphorylase (Q30NQ5; by sequence model)
- Sulfurovum sp. (strain NBC37-1): ppnP, Pyrimidine/purine nucleoside phosphorylase (A6QCX3; by sequence model)
- Syntrophotalea carbinolica (strain DSM 2380 / NBRC 103641 / GraBd1) (Pelobacter carbinolicus): ppnP, Pyrimidine/purine nucleoside phosphorylase (Q3A4X0; by sequence model)
- Teredinibacter turnerae (strain ATCC 39867 / T7901): ppnP, Pyrimidine/purine nucleoside phosphorylase (C5BHX0; by sequence model)
- Thermococcus kodakarensis (strain ATCC BAA-918 / JCM 12380 / KOD1) (Pyrococcus kodakaraensis (strain KOD1)): mtnP, S-methyl-5'-thioadenosine phosphorylase (Q5JEQ6; curator inference; PMID:25822915)
- Thiobacillus denitrificans (strain ATCC 25259 / T1): ppnP, Pyrimidine/purine nucleoside phosphorylase (Q3SHT2; by sequence model)
- Tolumonas auensis (strain DSM 9187 / NBRC 110442 / TA 4): ppnP, Pyrimidine/purine nucleoside phosphorylase (C4L823; by sequence model)
- Trichlorobacter lovleyi (strain ATCC BAA-1151 / DSM 17278 / SZ) (Geobacter lovleyi): ppnP, Pyrimidine/purine nucleoside phosphorylase (B3E2L0; by sequence model)
- Vibrio atlanticus (strain LGP32) (Vibrio splendidus (strain Mel32)): ppnP, Pyrimidine/purine nucleoside phosphorylase (B7VTF8; by sequence model)
- Vibrio campbellii (strain ATCC BAA-1116): ppnP, Pyrimidine/purine nucleoside phosphorylase (A7N609; by sequence model)
- Vibrio cholerae serotype O1 (strain ATCC 39315 / El Tor Inaba N16961): ppnP, Pyrimidine/purine nucleoside phosphorylase (Q9KKY0; by sequence model)
- Vibrio parahaemolyticus serotype O3:K6 (strain RIMD 2210633): ppnP, Pyrimidine/purine nucleoside phosphorylase (Q87K41; by sequence model)
- Vibrio vulnificus (strain CMCP6): ppnP, Pyrimidine/purine nucleoside phosphorylase (Q8D4S0; by sequence model)
- Vibrio vulnificus (strain YJ016): ppnP, Pyrimidine/purine nucleoside phosphorylase (Q7MGC2; by sequence model)
- Wolinella succinogenes (strain ATCC 29543 / DSM 1740 / CCUG 13145 / JCM 31913 / LMG 7466 / NCTC 11488 / FDC 602W) (Vibrio succinogenes): ppnP, Pyrimidine/purine nucleoside phosphorylase (Q7MSS9; by sequence model)
- Yersinia enterocolitica serotype O:8 / biotype 1B (strain NCTC 13174 / 8081): ppnP, Pyrimidine/purine nucleoside phosphorylase (A1JNV1; by sequence model)
- Yersinia pestis: ppnP, Pyrimidine/purine nucleoside phosphorylase (Q8ZC17; by sequence model)
- Yersinia pestis (strain Pestoides F): ppnP, Pyrimidine/purine nucleoside phosphorylase (A4TPJ3; by sequence model)
- Yersinia pestis bv. Antiqua (strain Angola): ppnP, Pyrimidine/purine nucleoside phosphorylase (A9R2W2; by sequence model)
- Yersinia pestis bv. Antiqua (strain Antiqua): ppnP, Pyrimidine/purine nucleoside phosphorylase (Q1C4F4; by sequence model)
- Yersinia pestis bv. Antiqua (strain Nepal516): ppnP, Pyrimidine/purine nucleoside phosphorylase (Q1CLB9; by sequence model)
- Yersinia pseudotuberculosis serotype I (strain IP32953): ppnP, Pyrimidine/purine nucleoside phosphorylase (Q66DY1; by sequence model)
- Yersinia pseudotuberculosis serotype IB (strain PB1/+): ppnP, Pyrimidine/purine nucleoside phosphorylase (B2K6R0; by sequence model)
- Yersinia pseudotuberculosis serotype O:1b (strain IP 31758): ppnP, Pyrimidine/purine nucleoside phosphorylase (A7FLH4; by sequence model)
- Yersinia pseudotuberculosis serotype O:3 (strain YPIII): ppnP, Pyrimidine/purine nucleoside phosphorylase (B1JIG6; by sequence model)

Literature: PMID:27941785
